proenkephalin B (prodynorphin)
KEGG ortholog K15840
Symbol: PDYN, PENKB

[Pathways]
  Neuroactive ligand-receptor interaction (map04080)
  Hormone signaling (map04081)
  Neuroactive ligand signaling (map04082)
  map04900 (map04900)
  Spinocerebellar ataxia (map05017)
  Pathways of neurodegeneration - multiple diseases (map05022)
  Cocaine addiction (map05030)
  Amphetamine addiction (map05031)
  Alcoholism (map05034)

[Diseases]
  Spinocerebellar ataxia (SCA) (H00063)

[Functional classification]
  KEGG Orthology (KO) > Brite Hierarchies > Protein families: signaling and cellular processes > Transporters
  KEGG Orthology (KO) > Brite Hierarchies > Protein families: signaling and cellular processes > Cytokines and neuropeptides
  Transporters > Other transporters > Pores ion channels
  Cytokines and neuropeptides > Neuropeptides > GPCR binding

[Genes in model organisms]
  Homo sapiens (human): PDYN
  Mus musculus (house mouse): Pdyn
  Rattus norvegicus (rat): Pdyn
  Danio rerio (zebrafish): pdyn

[Cross-references]
  GO: 0001515
  TC: 1.C.89.1.1

[References]
  Schwarzer C. 30 years of dynorphins--new insights on their functions in neuropsychiatric diseases. Pharmacol Ther 123:353-70 (2009) doi:10.1016/j.pharmthera.2009.05.006
  Sharifi N et al. Isolation and characterization of the mouse homolog of the preprodynorphin (Pdyn) gene. Neuropeptides 33:236-8 (1999) doi:10.1054/npep.1999.0023
